# FOXA3 (forkhead box A3)

Organism: Homo sapiens
Source: CollecTRI
Content: signed transcription factor to target gene interactions collected from curated and text-mined resources

Repressed targets (5):
- CIDEA (cell death inducing DFFA like effector a): Pavlidis2021; PMID 25225406
- PPARGC1A (PPARG coactivator 1 alpha): Pavlidis2021; PMID 25225406
- UCP1 (uncoupling protein 1): Pavlidis2021; PMID 25225406
- COX4I2 (cytochrome c oxidase subunit 4I2): Pavlidis2021; PMID 25225406
- CDH15 (cadherin 15): Pavlidis2021; PMID 25225406

Targets with no sign in the literature, counted as activated by default (9):
- ABCB1 (ATP binding cassette subfamily B member 1): ExTRI; PMID 19934400
- CEBPA (CCAAT enhancer binding protein alpha): ExTRI, HTRI, NTNU curated; PMID 19074951
- CYP3A4 (cytochrome P450 family 3 subfamily A member 4): ExTRI, TRRUST; PMID 12695546, 19706729, 19934400
- CYP3A7 (cytochrome P450 family 3 subfamily A member 7): TRRUST; PMID 19706729
- IGF1 (insulin like growth factor 1): ExTRI; PMID 19819986
- IKBKE (inhibitor of nuclear factor kappa B kinase subunit epsilon): ExTRI; PMID 24392884
- IL5 (interleukin 5): ExTRI; PMID 19074951
- SLC28A2 (solute carrier family 28 member 2): GEREDB; PMID 17187757
- SLC2A2 (solute carrier family 2 member 2): ExTRI, GEREDB; PMID 11546810
